Protein lipoylation via endogenous pathway in Laribacter hongkongensis (strain HLHK9)

Class: Protein modification

Sub-pathway: protein N(6)-(lipoyl)lysine from octanoyl-[acyl-carrier-protein]
Step 1 of 2: Octanoyltransferase, gene lipB (LHK_00973), UniProt C1D5T4, EC 2.3.1.181
  octanoyl-[ACP] + L-lysyl-[protein] = N(6)-octanoyl-L-lysyl-[protein] + holo-[ACP] + H(+) [RHEA:17665]
  Location: Cytoplasm
  Function: Catalyzes the transfer of endogenously produced octanoic acid from octanoyl-acyl-carrier-protein onto the lipoyl domains of lipoate-dependent enzymes. Lipoyl-ACP can also act as a substrate although octanoyl-ACP is likely to be the physiological substrate.
  Evidence for the pathway: by sequence model
Step 2 of 2: Lipoyl synthase, gene lipA (LHK_00972), UniProt C1D5T3, EC 2.8.1.8
  [[Fe-S] cluster scaffold protein carrying a second [4Fe-4S](2+) cluster] + N(6)-octanoyl-L-lysyl-[protein] + 2 oxidized [2Fe-2S]-[ferredoxin] + 2 S-adenosyl-L-methionine + 4 H(+) = [[Fe-S] cluster scaffold protein] + N(6)-[(R)-dihydrolipoyl]-L-lysyl-[protein] + 4 Fe(3+) + 2 hydrogen sulfide + 2 5'-deoxyadenosine + 2 L-methionine + 2 reduced [2Fe-2S]-[ferredoxin] [RHEA:16585]
  Cofactors: [4Fe-4S] cluster
  Location: Cytoplasm
  Function: Catalyzes the radical-mediated insertion of two sulfur atoms into the C-6 and C-8 positions of the octanoyl moiety bound to the lipoyl domains of lipoate-dependent enzymes, thereby converting the octanoylated domains into lipoylated derivatives.
  Evidence for the pathway: by sequence model
